TAC1: innate immunity interactions
Curated in InnateDB. Organism: Homo sapiens.

- ACE cleaves TAC1 (protein cleavage; TAC1 as enzyme target, ACE as enzyme). cleavage assay, epithelial cell, ovary cell line, PMID 7683654